Pathway figure: BCATm KO on protein synthesis pathways
Paper: Global deletion of BCATm increases expression of skeletal muscle genes associated with protein turnover. Christopher J. Lynch, et al. Physiol Genomics. 2015 Nov;47(11):569-580. PMC4629004, F2
Automatic matches of the figure's words to Homo sapiens gene names (unchecked): EIF2AK1, RPL18, RPL11, RPL13A, RPL21, RPL15, RPL23, RPL24, RPL27, RPL19, RPL22, RPL27A, RPL35A, RPL38, RPL36A, RPL8, EIF4G2, EIF4E, ELF5, EIF5, EIF2A, EIF4B, EIF4G1, EIF3C, EIF3F, EIF3H, EIF3M, EIF1, ELF3, RPS16, RPS17, RPS19, RPS20, RPS25, RPS26, RPS29, RPSA, RPS3, RPS7, RPS14, RPS15, RPS18, RPS21, RPS24, RPS27A, FAU, RPS2, RPS9, RPS4Y1, RPS10, RPS12, RPS5, RPS15A, RPS8, IRS1, DDIT4, MT-TA, RPS6, ELF2, RPS6KA2, PPM1L, PPP2R1A, PPP2R3A, PPP2R5A, EIF3I, EIF3G, EIF3E, EIF3D, EIF3K, EIF3B, PAIP2

Caption: Effects of BCATm KO on protein synthesis pathways. Ingenuity Pathway Analysis (IPA) analysis results are shown for genes in the eukaryotic initiation factor (eIF)2 pathway (A) and eIF4 and p70S6K pathway (B). The beige border represents the sarcolemma. Arrows indicate a pathway direction, and a blunted arrow indicates an inhibitory factor or process. Blue color indicates that the expression of the gene was decreased. Red color indicates expression of a gene or a number of ribosomal protein (RP) genes composing 40S and 60S subunits were generally increased. Lighter shades of blue and red and lightfaced rather than boldfaced font indicates that the normalized fold change was significant but less than the ± 1.4 normalized fold change used as an arbitrary cut-off for IPA analysis (Supplementary Tables S1–S3). Gray font and equal sign (=) indicates no significant change.
